A KEGG ortholog group

Pathways:
* Herpes simplex virus 1 infection (map05168)

Functional classification:
* KEGG Orthology (KO) > Brite Hierarchies > Protein families: metabolism > Protein kinases
* KEGG Orthology (KO) > Brite Hierarchies > Protein families: genetic information processing > Spliceosome
* Enzymes > 2. Transferases > 2.7  Transferring phosphorus-containing groups > 2.7.11  Protein-serine/threonine kinases > 2.7.11.1  non-specific serine/threonine protein kinase
* Protein kinases > Serine/threonine kinases: CMGC group > SRPK family [OT]
* Spliceosome > Other splicing related proteins > Spliceosome associated proteins (SAPs) > Other SAPs

This ortholog is serine/threonine-protein kinase SRPK1.
KEGG ortholog K15409
Symbol: SRPK1
EC: 2.7.11.1

Genes in model organisms:
* Homo sapiens (human): SRPK1
* Mus musculus (house mouse): Srpk1
* Drosophila melanogaster (fruit fly): SRPK
* Caenorhabditis elegans (nematode): spk-1
* Rattus norvegicus (rat): Srpk1
* Danio rerio (zebrafish): srpk1a, srpk1b

References:
* Papoutsopoulou S et al. SR protein-specific kinase 1 is highly expressed in testis and phosphorylates protamine 1. Nucleic Acids Res 27:2972-80 (1999) doi:10.1093/nar/27.14.2972
* Gui JF et al. A serine kinase regulates intracellular localization of splicing factors in the cell cycle. Nature 369:678-82 (1994) PMID:8208298
